MNXR203388: reaction in the MetaNetX namespace

Reaction: N(5)-dimethylallyl-FMNH2 (MNXM1411914) = prenylated FMNH2 (MNXM160477)
Mass and charge balanced.
Compounds:
- N(5)-dimethylallyl-FMNH2 (MNXM1411914; chebi:231955), C22H29N4O9P, charge -2, SMILES CC(C)=CCN1C2=CC(C)=C(C)C=C2N(C[C@H](O)[C@H](O)[C@H](O)COP(=O)([O-])[O-])C2=C1C(=O)NC(=O)N2
- prenylated FMNH2 (MNXM160477; chebi:87467), C22H29N4O9P, charge -2, SMILES CC1=C(C)C2=C3C(=C1)N(C[C@H](O)[C@H](O)[C@H](O)COP(=O)([O-])[O-])C1=NC(=O)NC(=O)C1N3CCC2(C)C

The same reaction in each source database:
- Rhea 81595: N(5)-dimethylallyl-FMNH2 = prenylated FMNH2
